O-fucosylpeptide 3-beta-N-acetylglucosaminyltransferase
EC 2.4.1.222
Class: Transferases > Glycosyltransferases > Hexosyltransferases
Systematic name: UDP-N-acetyl-alpha-D-glucosamine:[protein with EGF-like domain]-3-O-(alpha-L-fucosyl)-(L-serine/L-threonine) 3-beta-N-acetyl-D-glucosaminyltransferase (configuration-inverting)
Also called: O-fucosylpeptide beta-1,3-N-acetylglucosaminyltransferase; fringe; UDP-D-GlcNAc:O-L-fucosylpeptide 3-beta-N-acetyl-D-glucosaminyltransferase

## Reaction
  UDP-N-acetyl-alpha-D-glucosamine + [protein with EGF-like domain]-3-O-(alpha-L-fucosyl)-(L-serine/L-threonine) = UDP + [protein with EGF-like domain]-3-O-[N-acetyl-beta-D-glucosaminyl-(1->3)-alpha-L-fucosyl]-(L-serine/L-threonine)

## Reactions in KEGG
  UDP-N-acetyl-D-glucosamine + G13052 <=> UDP + G13053 (R09296)

## Substrates
  UDP-N-acetyl-alpha-D-glucosamine; [protein with EGF-like domain]-3-O-(alpha-L-fucosyl)-(L-serine/L-threonine)

## Products
  UDP; [protein with EGF-like domain]-3-O-[N-acetyl-beta-D-glucosaminyl-(1->3)-alpha-L-fucosyl]-(L-serine/L-threonine)

## Pathways
  Other types of O-glycan biosynthesis (map00514)

## Comment
  The enzyme, found in animals and plants, is involved in the biosynthesis of the tetrasaccharides alpha-Neu5Ac-(2->3)-beta-D-Gal-(1->4)-beta-D-GlcNAc-(1->3)-alpha-L-Fuc and alpha-Neu5Ac-(2->6)-beta-D-Gal-(1->4)-beta-D-GlcNAc-(1->3)-alpha-L-Fuc, which are attached to L-Ser or L-Thr residues within the sequence Cys-Xaa-Xaa-Gly-Gly-Ser/Thr-Cys in EGF-like domains in Notch and Factor-X proteins, respectively. The substrate is provided by EC 2.4.1.221, peptide-O-fucosyltransferase.

## Orthologs
  fringe (FNG, K05948): human LFNG, MFNG, RFNG

## History
  EC 2.4.1.222 created 2002, modified 2022

## References
  Moloney DJ et al. Fringe is a glycosyltransferase that modifies Notch. Nature 406:369-75 (2000) PMID:10935626
  Bruckner K et al. Glycosyltransferase activity of Fringe modulates Notch-Delta interactions. Nature 406:411-5 (2000) PMID:10935637
  Rampal R et al. Lunatic fringe, manic fringe, and radical fringe recognize similar specificity determinants in O-fucosylated epidermal growth factor-like repeats. J Biol Chem 280:42454-63 (2005) PMID:16221665
